Possible Homo sapiens genes, matched automatically to the figure's text: GLS, GPT, LAT2
Possible Mus musculus genes, matched automatically to the figure's text: Gls, gs, Gs, Gpt, Lat2

Caption: Intracellular and metabolic pathways of glutamine. Glutamine can integrate into a wide variety of metabolic and intracellular pathways, such as hexosamine biosynthesis (HBP), nucleotide synthesis (NBP), and mitochondrial metabolism through conversion to glutamate by glutaminase (GLS), and further to α-ketoglutarate (αKG) by glutamate dehydrogenase (GDH) or transamination (PSAT/GOT/GPT). Glutamine can be synthetized endogenously by glutamine synthetase (GS). Through glutamate, glutamine integrates the synthesis of many amino acids such as alanine, aspartate, serine, glycine (SHMT), and proline (P5CS). Glutamine can be exchanged for essential amino acids (EAA) through the LAT transporters, which, in turn, stimulate the mechanistic Target of Rapamycin Complex 1 (mTORC1) signaling pathway. Additionally, glutamate can be exchanged for cystine by xCT, upstream of glutathione (GSH) synthesis through glutamate-cysteine ligase (GCL).
Paper: MYC Rules: Leading Glutamine Metabolism toward a Distinct Cancer Cell Phenotype. Vincent Tambay, et al. Cancers (Basel). 2021 Sep;13(17):4484. PMC8431116, F2
Pathway figure: MYC Rules: Leading Glutamine Metabolism toward a Distinct Cancer Cell Phenotype
